MNXR100048: EX ga LPAREN e RPAREN

Reaction: 3,4,5-trihydroxybenzoate [side 1] = 3,4,5-trihydroxybenzoate [side 2]
Mass and charge balanced. Transport between compartments.
Compounds:
- 3,4,5-trihydroxybenzoate (MNXM670; chebi:16918), C7H5O5, charge -1, SMILES O=C([O-])C1=CC(O)=C(O)C(O)=C1

The same reaction in each source database:
- BiGG EX_ga_e (EX ga LPAREN e RPAREN): Gallic acid [model boundary] = Gallic acid [extracellular]
- BiGG GAt1 (Gallate outer membrane porin transport): Gallic acid [periplasm] = Gallic acid [extracellular]
- ModelSEED rxn12797 (Gallate outer membrane porin transport; GAt1; Gallate porin transport): Gallate [inside] = Gallate [outside]
